Reaction: 1D-myo-inositol 1-phosphate + Dag hs 18 1 20 4 = Pail hs 18 1 20 4 + H2O
Not balanced or not checked.

The same reaction in each source database:
- BiGG: H+ + 1D-myo-Inositol 1-phosphate + Dag hs 18 1 20 4[c] = H2O H2O + Pail hs 18 1 20 4[c]

Names: PIPLC 18 1 20 4

Source identifiers: BiGG PIPLC_18_1_20_4
MetaNetX MNXR102863
